Molecular Pathogenesis of Inherited Platelet Dysfunction
Molecular Pathogenesis of Inherited Platelet Dysfunction. Agustín Rodríguez-Alén, et al. Biomolecules. 2025 Nov;15(11). PMC12649936, F1

Overview of inherited platelet-function disorders (IPFDs) grouped by the affected protein or functional pathway, depicting genetic defects impairing platelet adhesion, activation, signalling and secretion

Automatic matches of the figure's words to Homo sapiens gene names (unchecked): ITGA2, PLCB2, ANO6, STIM1, VWF, TBXA2R, F2R, F2RL3, ADRA2A, GP1BB, GP9, GP1BA, NBEAL2, PLAU, ITGB3, ITGA2B, FERMT3, TLN1, LYST, MLPH, TRPM7, CYCS, TBXAS1, PLA2G4A, PTGS1
